VPS65 (SGD:S000004314)
GO-CAM causal activity model. Organism: Saccharomyces cerevisiae S288C.

Annotated activities:
- VPS65 acts in protein targeting to vacuole [high throughput mutant phenotypic: PMID 12134085]
- VPS65 has no recorded molecular function [no data found: GO_REF:0000015]
Other statements:
- VPS65 has no recorded location [no data found: GO_REF:0000015]